# desmosome
Organism: Homo sapiens
Source: Ramilowski location, location

Members (19):
DSC1, DSC2, DSC3, DSG1, DSG2, DSG3, DSG4, DSP, EVPL, JAM3, JUP, KAZN, PERP, PKP1, PKP2, PKP3, PKP4, PNN, PPL